LHFPL3-AS2 (Homo sapiens): relations recorded in Comparative Toxicogenomics Database

LHFPL3-AS2 is affected by S-(1,2-dichlorovinyl)-L-cysteine [PMID 35811015]; aflatoxin B1 [PMID 30157460]; aristolochic acid A [PMID 33212167]; lipopolysaccharide [PMID 35811015].